S-adenosyl-L-methionine biosynthesis in Pseudomonas fluorescens (strain Pf0-1)

Class: Amino-acid biosynthesis

Sub-pathway: S-adenosyl-L-methionine from L-methionine
Step 1 of 1: S-adenosylmethionine synthase, gene metK (Pfl01_5269), UniProt Q3K5E8, EC 2.5.1.6
  L-methionine + ATP + H2O = S-adenosyl-L-methionine + phosphate + diphosphate [RHEA:21080]
  Cofactors: Mg(2+), K(+)
  Location: Cytoplasm
  Function: Catalyzes the formation of S-adenosylmethionine (AdoMet) from methionine and ATP. The overall synthetic reaction is composed of two sequential steps, AdoMet formation and the subsequent tripolyphosphate hydrolysis which occurs prior to release of AdoMet from the enzyme.
  Evidence for the pathway: by sequence model
